Target: LCLAT1
Organism: Homo sapiens
Identifier: Q6UWP7
Protein name: Lysocardiolipin acyltransferase 1

Regulation collected from pathway and interaction resources:
1. AR (Androgen receptor) regulates transcription of LCLAT1 [HTRIdb; PMID 20610535]

Intercellular roles and location: intracellular, transmembrane